# Benthiavalicarb isopropyl
KEGG compound C18415

## Properties
  Formula: C18H24FN3O3S
  Exact mass: 381.1522
  Mol weight: 381.4649

## Classification
  Pesticides > Pesticides > Fungicides > Carbamate fungicides

## Cross-references
  CAS: 177406-68-7
  PubChem: 124489089
  ChEBI: 81732
